Pleconaril (USAN/INN)
KEGG drug D05528

Properties
* Formula: C18H18F3N3O3
* Exact mass: 381.1300
* Mol weight: 381.35

Efficacy
* Antiviral

Targets
* Human rhinovirus VP1

Classification
* Anatomical Therapeutic Chemical (ATC) classification > J ANTIINFECTIVES FOR SYSTEMIC USE > J05 ANTIVIRALS FOR SYSTEMIC USE > J05A DIRECT ACTING ANTIVIRALS > J05AX Other antivirals > J05AX06 Pleconaril
* Antimicrobials > Antivirals > Entry, fusion or uncoating inhibitor > Enterovirus VP1

Comment
* ATC code: J05AX06

Cross-references
* CAS: 153168-05-9
* PubChem: 47207194
* PDB-CCD: W11[PDBj]
* LigandBox: D05528
* NIKKAJI: J642.592E
